Id4 (inhibitor of DNA binding 4)
Mus musculus, TRRUST v2

Content: regulatory links found by sentence-based text mining and checked by hand

Targets, direction not stated (2):
- Esr1 (estrogen receptor 1 (alpha)): PMID 25038044
- Foxa1 (forkhead box A1): PMID 25038044
